Curated chemical-gene interactions, Comparative Toxicogenomics Database
Organism: Mus musculus

Interactions in context:
- CYP2D protein results in decreased methylation of the compound (PMID 15742976)
- CYP2D4 protein results in increased hydroxylation of the compound (PMID 15742976)

Compound: bufuralol (MeSH C010831)
